Organism: Yersinia pestis (strain Pestoides F)

Sub-pathway: UDP from UMP (UMPK route)
Step 1 of 1: Uridylate kinase, gene pyrH (YPDSF_1666), UniProt A4TL89, EC 2.7.4.22
  UMP + ATP = UDP + ADP [RHEA:24400]
  Regulation: Allosterically activated by GTP. Inhibited by UTP.
  Location: Cytoplasm
  Evidence for the pathway: by sequence model

Sub-pathway: CTP from UDP
Step 2 of 2: CTP synthase, gene pyrG (YPDSF_2982), UniProt A4TPY0, EC 6.3.4.2
  UTP + L-glutamine + ATP + H2O = CTP + L-glutamate + ADP + phosphate + 2 H(+) [RHEA:26426]
  L-glutamine + H2O = L-glutamate + NH4(+) [RHEA:15889]
  UTP + NH4(+) + ATP = CTP + ADP + phosphate + 2 H(+) [RHEA:16597]
  Regulation: Allosterically activated by GTP, when glutamine is the substrate; GTP has no effect on the reaction when ammonia is the substrate. The allosteric effector GTP functions by stabilizing the protein conformation that binds the tetrahedral intermediate(s) formed during glutamine hydrolysis. Inhibited by the product CTP, via allosteric rather than competitive inhibition.
  Function: Catalyzes the ATP-dependent amination of UTP to CTP with either L-glutamine or ammonia as the source of nitrogen. Regulates intracellular CTP levels through interactions with the four ribonucleotide triphosphates.
  Evidence for the pathway: by sequence model

Pathway: CTP biosynthesis via de novo pathway (pyrimidine metabolism) in Yersinia pestis (strain Pestoides F).
